Cinpanemab (USAN)
KEGG drug D11467

[Properties]
- Formula: C6294H9744N1676O1990S46
- Exact mass: 142117.9945
- Mol weight: 142205.82
- Type: Peptide Monoclonal antibody
- Sequence: (Heavy chain) EVQLVESGGG LVEPGGSLRL SCAVSGFDFE KAWMSWVRQA PGQGLQWVAR IKSTADGGTT SYAAPVEGRF IISRDDSRNM LYLQMNSLKT EDTAVYYCTS AHWGQGTLVT VSSASTKGPS VFPLAPSSKS TSGGTAALGC LVKDYFPEPV TVSWNSGALT SGVHTFPAVL QSSGLYSLSS VVTVPSSSLG TQTYICNVNH KPSNTKVDKR VEPKSCDKTH TCPPCPAPEL LGGPSVFLFP PKPKDTLMIS RTPEVTCVVV DVSHEDPEVK FNWYVDGVEV HNAKTKPREE QYNSTYRVVS VLTVLHQDWL NGKEYKCKVS NKALPAPIEK TISKAKGQPR EPQVYTLPPS REEMTKNQVS LTCLVKGFYP SDIAVEWESN GQPENNYKTT PPVLDSDGSF FLYSKLTVDK SRWQQGNVFS CSVMHEALHN HYTQKSLSLS PG (Light chain) SYELTQPPSV SVSPGQTARI TCSGEALPMQ FAHWYQQRPG KAPVIVVYKD SERPSGVPER FSGSSSGTTA TLTITGVQAE DEADYYCQSP DSTNTYEVFG GGTKLTVLSQ PKAAPSVTLF PPSSEELQAN KATLVCLISD FYPGAVTVAW KADSSPVKAG VETTTPSKQS NNKYAASSYL SLTPEQWKSH RSYSCQVTHE GSTVEKTVAP TECS (Disulfide bridge: H22-H98, H140-H196, H216-L213, H222-H'222, H225-H'225, H257-H37, H363-H421, H'22-H'98, H'140-H'196, H'216-L'213, H'257-H'317, H'363-H'421, L22-L87, L136-L195, L'22-L'87, L'136-L'195)

[Efficacy]
- Antiparkinsonian, Anti-synuclein alpha antibody

[Targets]
- SNCA

[Pathways of the targets]
- Parkinson disease (hsa05012)

[Classification]
- Target-based classification of drugs > Not elsewhere classified > Cellular process > Membrane trafficking > SNCA

[Comment]
- Treatment of Parkinson's disease

[Cross-references]
- CAS: 2094516-02-4
- PubChem: 384585443
